Mechanisms of VEGF (receptor) inhibitors-induced cardiovascular complications
Cardiovascular Complications of Pan-Cancer Therapies: The Need for Cardio-Oncology. Mengjia Chen, et al. Cancers (Basel). 2023 Jun;15(11). PMC10252624, F1

Schematic diagram of the mechanisms of VEGF (receptor) inhibitors-induced cardiovascular complications. Inhibiting the PI3K/Akt pathway causes apoptosis to be activated and ROS to accumulate, which may harm mitochondrial function. Whereas, blocking off-target kinases such as AMPK is linked to disrupting energy homeostasis, decreased cell survival, and a reduced ability to respond to cardiac stress. Each element might have an impact on how HF develops. When it comes to artery thrombosis, the lowered level of PGI2 and NO encourages platelet aggregation, and the level of TXA2 is elevated, which predisposes an individual to ATEs. Furthermore, oxidative stress may result from reduced NO production. Additionally, compromised vascular integrity could root in antiangiogenesis and lead to thrombosis. To sum up, hypertension, cardiac dysfunction, and ATEs are brought on by VEGF (receptor) suppression. AMPK, adenosine 5′-monophosphate-activated protein kinase; ATE, arterial thromboembolic event; NO, nitric oxide; PGI2, prostacyclin; ROS, reactive oxygen species; TKIs, tyrosine kinase inhibitors; TXA2, thromboxane A2; VEGF, vascular endothelial growth factor

Text mining of the figure suggests these Homo sapiens genes: VEGFA, VEGFB, VEGFC
